MNXR163803: 4alpha-(hydroxymethyl)-4beta,14alpha-dimethyl-9beta,19-cyclo-5alpha-ergost-24(24(1))-en-3beta-ol,ferrocytochrome-b5:oxygen oxidoreductase

Reaction: 4alpha-formyl,4beta,14alpha-dimethyl-9beta,19-cyclo-5alpha-ergost-24(24(1))-en-3beta-ol (MNXM726077) + 2 Ferricytochrome b5 (MNXM726598) + 2 H2O (WATER) = 4alpha-hydroxymethyl,4beta,14alpha-dimethyl-9beta,19-cyclo-5alpha-ergost-24(24(1))-en-3beta-ol (MNXM726088) + 2 Ferrocytochrome b5 (MNXM726616) + O2 (MNXM735438)
Not balanced or not checked.
EC numbers: 1.14.18.10 (plant 4,4-dimethylsterol C-4alpha-methyl-monooxygenase)

The same reaction in each source database:
- KEGG R12369 (4alpha-(hydroxymethyl)-4beta,14alpha-dimethyl-9beta,19-cyclo-5alpha-ergost-24(24(1))-en-3beta-ol,ferrocytochrome-b5:oxygen oxidoreductase): 4alpha-(Hydroxymethyl)-4beta,14alpha-dimethyl-9beta,19-cyclo-5alpha-ergost-24(24(1))-en-3beta-ol + 2 Ferrocytochrome b5 + Oxygen + 2 H+ <=> 4alpha-Formyl-4beta,14alpha-dimethyl-9beta,19-cyclo-5alpha-ergost-24(24(1))-en-3beta-ol + 2 Ferricytochrome b5 + 2 H2O
